CRAT, carnitine O-acetyltransferase (Macaca mulatta)

Lipid-related gene in the LIPID MAPS Proteome Database (LMP013946). Gene ID 716908. UniProt F7HQL4.

Alternate names: carnitine O-acetyltransferase;
Map Location: chromosome:15
Similarity: Belongs to the carnitine/choline acetyltransferase family.
KEGG pathways: Peroxisome
GO function: carnitine O-acetyltransferase activity (IEA)
GO process: carnitine metabolic process, CoA-linked (IEA)
GO component: mitochondrion (IEA); peroxisome (IEA)
Domains: Acyltransferase ChoActase/COT/CPT